Type: small molecule
Organism: Homo sapiens

Curated causal relations that act on it:
Nucleolar ribonuclease P complex (complex: RPP25, RPP40, POP7, RPP14, POP4, RPP38, RPP30, RPP21, POP1, POP5) up-regulates the quantity of [this small molecule] by chemical modification.
  Evidence (PMID 30454648; Homo sapiens): Ribonuclease (RNase) P is a ubiquitous ribozyme that cleaves the 5' leader from precursor tRNAs. Here, we report cryo-electron microscopy structures of the human nuclear RNase P alone and in complex with tRNAVal. Human RNase P is a large ribonucleoprotein complex that contains 10 protein components and one catalytic RNA.

RNA Polymerase III (complex: POLR3A, POLR1C, POLR3G, CRCP, POLR3D, POLR1D, POLR2E, POLR2H, POLR2K, POLR2F, POLR2L, POLR3C, POLR3F, POLR3E, POLR3B, POLR3K, POLR3H) up-regulates the quantity of [this small molecule] by chemical modification.
  Evidence (PMID 27911719; Homo sapiens): RNAPIII is specialized for transcription of short, abundant nonprotein-coding RNA transcripts. In addition to all tRNAs, RNAPIII transcribes the 5S rRNA and other essential RNAs, including the U6 small nuclear RNA (snRNA), the snR52 small nucleolar RNA and the RNA components of the signal recognition particle (SRP1) and RNase P (RPR1)

Multiaminoacyl-tRNA synthetase (complex: EEF1E1, EPRS1, DARS1, IARS1, QARS1, RARS1, MARS1, AIMP1, AIMP2, KARS1, LARS1) down-regulates the quantity of [this small molecule] by chemical modification.
  Evidence (PMID 28271488; Homo sapiens): Aminoacyl-tRNA synthetases (AARSs) are essential enzymes that specifically aminoacylate one tRNA molecule by the cognate amino acid. In mammals, nine synthetases, those specific for amino acids Arg, Asp, Gln, Glu, Ile, Leu, Lys, Met and Pro, associate into a multi-aminoacyl-tRNA synthetase complex, an association which is believed to play a key role in the cellular organization of translation, but also in the regulation of the translational and nontranslational functions of these enzymes.

Regulated entity: tRNA(Gln)
Identifier: CHEBI:29168